MNXR196357: UDP-alpha-D-galactose:N-acetyl-alpha-D-glucosaminyl-diphospho-ditrans,octacis-undecaprenol 3-beta-galactosyltransferase

Reaction: UDP + beta-D-Gal-(1->3)-alpha-D-GlcNAc-di-trans,octa-cis-undecaprenyl diphosphate + H(+) = UDP-alpha-D-galactose + N-acetyl-alpha-D-glucosaminyl-di-trans,octa-cis-undecaprenyl diphosphate
Mass and charge balanced.
Compounds:
- UDP (MNXM1102128; chebi:58223), C9H11N2O12P2, charge -3, SMILES O=C1C=CN([C@@H]2O[C@H](COP(=O)([O-])OP(=O)([O-])[O-])[C@@H](O)[C@H]2O)C(=O)N1
- beta-D-Gal-(1->3)-alpha-D-GlcNAc-di-trans,octa-cis-undecaprenyl diphosphate (MNXM1368185; chebi:73973), C69H113NO17P2, charge -2, SMILES CC(=O)N[C@H]1[C@@H](OP(=O)([O-])OP(=O)([O-])OC/C=C(/C)CC/C=C(/C)CC/C=C(/C)CC/C=C(/C)CC/C=C(/C)CC/C=C(/C)CC/C=C(/C)CC/C=C(/C)CC/C=C(\C)CC/C=C(\C)CCC=C(C)C)O[C@H](CO)[C@@H](O)[C@@H]1O[C@@H]1O[C@H](CO)[C@H](O)[C@H](O)[C@H]1O
- H(+) (MNXM1; mnx:PROTON), H, charge 1, SMILES [H+]
- UDP-alpha-D-galactose (MNXM1104754; chebi:66914), C15H22N2O17P2, charge -2, SMILES O=C1C=CN([C@@H]2O[C@H](COP(=O)([O-])OP(=O)([O-])O[C@H]3O[C@H](CO)[C@H](O)[C@H](O)[C@H]3O)[C@@H](O)[C@H]2O)C(=O)N1
- N-acetyl-alpha-D-glucosaminyl-di-trans,octa-cis-undecaprenyl diphosphate (MNXM1363754; chebi:62959), C63H103NO12P2, charge -2, SMILES CC(=O)N[C@H]1[C@@H](OP(=O)([O-])OP(=O)([O-])OC/C=C(/C)CC/C=C(/C)CC/C=C(/C)CC/C=C(/C)CC/C=C(/C)CC/C=C(/C)CC/C=C(/C)CC/C=C(/C)CC/C=C(\C)CC/C=C(\C)CCC=C(C)C)O[C@H](CO)[C@@H](O)[C@@H]1O
EC numbers: 2.4.1.303 (UDP-Gal:alpha-D-GlcNAc-diphosphoundecaprenol beta-1,3-galactosyltransferase)

The same reaction in each source database:
- MetaCyc RXN-14558: UDP-alpha-D-galactose + alpha-D-GlcNAc-PP-Und => beta-D-Gal-(1->3)-alpha-D-GlcNAc-PP-Und + UDP + H+
- Rhea 36747: N-acetyl-alpha-D-glucosaminyl-di-trans,octa-cis-undecaprenyl diphosphate + UDP-alpha-D-galactose = beta-D-Gal-(1->3)-alpha-D-GlcNAc-di-trans,octa-cis-undecaprenyl diphosphate + UDP + H(+)
- ModelSEED rxn40230 (UDP-alpha-D-galactose:N-acetyl-alpha-D-glucosaminyl-diphospho-ditrans,octacis-undecaprenol 3-beta-galactosyltransferase): UDP-galactose + Undecaprenyl diphospho N-acetyl-glucosamine = UDP + beta-D-Gal-(1->3)-alpha-D-GlcNAc-diphospho-ditrans,octacis-undecaprenol
- ModelSEED rxn43148: Undecaprenyl diphospho N-acetyl-glucosamine + UDP-D-galactopyranose = UDP + beta-D-Gal-(1->3)-alpha-D-GlcNAc-diphospho-ditrans,octacis-undecaprenol
